bisphenol B
Xenopus laevis, Comparative Toxicogenomics Database, MeSH C492482

Bisphenol B results in decreased expression of mRNA:
- AMH.S, CYP17A1.L, DMRT1.S, FOXL2.S, SOX9.L (PMID 35390692)

Bisphenol B results in increased expression of mRNA:
- CYP19A1.L, VTGB1.L (PMID 35390692)

Bisphenol B results in decreased expression of protein:
- SOX9.L (PMID 35390692)

Interactions in context:
- Fulvestrant inhibits the reaction [bisphenol B results in increased expression of CYP19A1.L mRNA] (PMID 35390692)
- Fulvestrant inhibits the reaction [bisphenol B results in increased expression of VTGB1.L mRNA] (PMID 35390692)

Effects on cell and tissue processes:
- [bisphenol B affects male gonad development] which results in decreased cell population proliferation, in Testis (PMID 35390692)
- bisphenol B affects male gonad development, in Testis (PMID 35390692)
- [bisphenol B affects male gonad development] which results in decreased seminiferous tubule development, in Seminiferous Tubules (PMID 35390692)
- bisphenol B affects spermatogenesis, in Testis (PMID 35390692)
